One subsystem of Scott2024 - Genome-scale metabolic model of Clostridium luticellarii (BioModels MODEL2411260001), a genome-scale metabolic model of Clostridium luticellarii: 18 reactions and 17 genes.
The model assigns no subsystems; reactions are grouped by the KEGG pathway of their KEGG reaction, so a group may be only a fragment of its pathway.

reaction | equation | compartment | EC | gene rule | PMID
S-adenosylhomocysteine nucleosidase | S-Adenosyl-L-homocysteine + H2O => Adenine + S-Ribosyl-L-homocysteine | cytosol | 3.2.2.9 | CLJU_RS05255 [PRR86573.1] | -
S-ribosylhomocysteine cleavage enzyme | S-Ribosyl-L-homocysteine => 4,5-dihydroxy-2,3-pentanedione + L-Homocysteine | cytosol | 4.4.1.21 | CLJU_RS11545 [PRR85430.1] | -
Cystathionine beta synthase | L-Homocysteine + L-Serine => L-Cystathionine + H2O | cytosol | 4.2.1.22 | CLJU_RS11990 [PRR85296.1] | -
Cystathionine b-lyase | L-Cystathionine + H2O => L-Homocysteine + Ammonium + Pyruvate | cytosol | 4.4.1.8 | PRR85936.1 | -
Methionine synthase | 5-Methyltetrahydrofolate + L-Homocysteine => H+ + L-Methionine + 5,6,7,8-Tetrahydrofolate | cytosol | 2.1.1.13 | CLJU_RS03270 [PRR84434.1] | -
Methionine adenosyltransferase | ATP + H2O + L-Methionine => S-Adenosyl-L-methionine + Phosphate + Diphosphate | cytosol | 2.5.1.6 | CLJU_RS01260 [PRR86189.1] | -
Adenosylmethionine decarboxylase | S-Adenosyl-L-methionine + H+ => S-Adenosylmethioninamine + CO2 | cytosol | 4.1.1.50 | PRR78651.1 | -
Spermidine synthase | S-Adenosylmethioninamine + Putrescine => 5-Methylthioadenosine + H+ + Spermidine | cytosol | 2.5.1.16 | PRR86300.1 | -
Methylthioadenosine nucleosidase | 5-Methylthioadenosine + H2O => 5-Methylthio-D-ribose + Adenine | cytosol | 3.2.2.9, 3.2.2.16 | CLJU_RS05255 [PRR86573.1] | -
O-succinylhomoserine lyase (H2S) | Hydrogen sulfide + O-Succinyl-L-homoserine <=> H+ + L-Homocysteine + Succinate | cytosol | 2.5.1.48, 2.5.1.- | CLJU_RS03265 [PRR84437.1] | -
Homoserine dehydrogenase (NADPH) | L-Homoserine + NADP+ <=> L-Aspartate 4-semialdehyde + H+ + NADPH | cytosol | 1.1.1.3 | CLJU_RS03520 [PRR85744.1] | -
Aspartate-semialdehyde dehydrogenase | L-Aspartate 4-semialdehyde + NADP+ + Phosphate <=> 4-Phospho-L-aspartate + H+ + NADPH | cytosol | 1.2.1.11 | CLJU_RS17045 [PRR86245.1] | -
Aspartate kinase | L-Aspartate + ATP <=> 4-Phospho-L-aspartate + ADP | cytosol | 2.7.2.4 | PRR85376.1 or PRR83338.1 | -
Homoserine O trans acetylase | Acetyl-CoA + L-Homoserine <=> O Acetyl L homoserine + CoA | cytosol | 2.3.1.31 | CLJU_RS03265 [PRR84437.1] | -
O acetylhomoserine  thiol  lyase | O Acetyl L homoserine + Hydrogen sulfide => Acetate + H+ + L-Homocysteine | cytosol | 2.5.1.49 | CLJU_RS03265 [PRR84437.1] | -
Homoserine O-succinyltransferase | L-Homoserine + Succinyl-CoA => CoA + O-Succinyl-L-homoserine | cytosol | 2.3.1.46 | PRR85811.1 | -
Serine O-acetyltransferase | Acetyl-CoA + L-Serine <=> O-Acetyl-L-serine + CoA | cytosol | 2.3.1.30 | PRR86813.1 or PRR86289.1 | -
Cysteine synthase | O-Acetyl-L-serine + Hydrogen sulfide => Acetate + L-Cysteine + H+ | cytosol | 2.5.1.47, 2.5.1.65 | CLJU_RS11990 [PRR85296.1] or CLJU_RS19355 [PRR86812.1] | -

Subsystem: Cysteine and methionine metabolism